Causal activity model. Organism: Danio rerio.

1. activity of sspo [PMID 32409296]
   part of: spinal cord anterior/posterior patterning [PMID 32409296]

Gene products: sspo

Model: enabled by scospondin Drer